LicR regulon
Bacillus subtilis subsp. subtilis str. 168, RegPrecise 3

Biological process: Beta-glucosides utilization
Effector: HPr, phosphocarrier protein; LicB, lichenan-specific enzyme IIB PTS component
Regulator family: BglG
Regulator locus tag: BSU38600
Regulog: LicR - Bacillales
Regulator type: Transcription factor
Regulation mode: activator
Size: 4 genes in 1 operons
Method: comparative genomics reconstruction; positions are relative to the first gene's start codon

Regulated operons:
Operon licB-licC-licA-licH
  Site: TTTTCCGTTGCCTGCGGAAAA at -111 (score 5.5)
  licB (BSU38590): PTS system, beta-glucosides-specific IIB component (EC 2.7.1.69); PTS system, cellobiose-specific IIB component (EC 2.7.1.69)
  licC (BSU38580): PTS system, beta-glucosides-specific IIC component (EC 2.7.1.69)
  licA (BSU38570): PTS system, beta-glucosides-specific IIA component (EC 2.7.1.69)
  licH (BSU38560): 6-phospho-beta-glucosidase (EC 3.2.1.86)
